GYPA (glycophorin A (MNS blood group))
Homo sapiens, PhosphoSitePlus regulatory sites

Protein type: Adaptor/scaffold; Membrane protein, integral
UniProt: P02724

Modified sites with a known effect (2):
- T36 O-GlcNAc: TSTSSSVtKSYISSQ | domain Glycophorin_A | function: protein conformation | note: The structure or conformation of three consecutive Ser/Thr residues may be necessary for its antigenicity. | PMID 7681597
- S38 O-GlcNAc: TSSSVTKsYISSQTN | domain Glycophorin_A | function: protein conformation | note: The structure or conformation of three consecutive Ser/Thr residues may be necessary for its antigenicity. | PMID 7681597
